Organism: Mus musculus
Source: PhosphoSitePlus kinase-substrate dataset
Notation: residue and position, then seven residues on each side, with modifiable residues in lower case

Substrates (2):
- Dcx (doublecortin): S47 TRTLQALsNEKKAKK (in vitro, human kinase)
- Kifap3 (kinesin-associated protein 3): S60 QKIIRLKsLNANtDI in KAP (in vitro)

Kinase: Mark1 (MAP/microtubule affinity regulating kinase 1)
